Biosynthetic pathway of pyrimidine nucleotides in H
Enhancement of Nucleoside Production in Hirsutella sinensis Based on Biosynthetic Pathway Analysis. Zhi-Qiang Liu, et al. Biomed Res Int. 2017;2017:2520347. PMC5733210, Figure 2

Biosynthetic pathway of pyrimidine nucleotides in H. sinensis. The biosynthetic pathway of pyrimidine nucleotides in H. sinensis was constructed based on KEGG annotation of the H. sinensis transcriptome. Dihydroorotase, dihydroorotate dehydrogenase, uridine monophosphate synthetase, 5′-nucleotidase, uridine nucleosidase, udk, UMP-CMP kinase, ndk, apyrase, ITPA, CTP synthase, and cdd involved in the biosynthetic pathway of pyrimidine nucleotides were annotated in the H. sinensis transcriptome.

Possible Homo sapiens genes, matched automatically to the figure's text: CMPK2, ITPA, CUX1, MATN1, SLC25A1, CDA, WDTC1
